Harmaline
Homo sapiens, Comparative Toxicogenomics Database, MeSH D006246

Harmaline results in decreased activity of protein:
- CYP1A1 (PMID 22037238)
- MAOA (PMID 28302559)

Harmaline results in decreased stability of protein:
- CYP1A1 (PMID 22037238)

Interactions in context:
- Harmaline affects the reaction [Epinephrine results in increased activity of ADRB1 protein] (PMID 30155694)
- Harmaline inhibits the reaction [Epinephrine results in increased activity of ADRB2 protein] (PMID 30155694)
- Harmaline inhibits the reaction [lipopolysaccharide, E coli O55-B5 results in increased expression of CCL2 protein] (PMID 12107048)
- Harmaline inhibits the reaction [IL1B protein results in increased secretion of CXCL8 protein] (PMID 12065299)
- Harmaline inhibits the reaction [lipopolysaccharide, E coli O55-B5 results in increased expression of CXCL8 protein] (PMID 12107048)
- benzyloxycarbonylleucyl-leucyl-leucine aldehyde inhibits the reaction [[Cycloheximide co-treated with Harmaline] results in decreased expression of CYP1A1 protein] (PMID 22037238)
- [Cycloheximide co-treated with Harmaline] results in decreased expression of CYP1A1 protein (PMID 22037238)
- Harmaline inhibits the reaction [Benzo(a)pyrene results in increased activity of CYP1A1 protein] (PMID 22037238)
- Harmaline inhibits the reaction [Tetrachlorodibenzodioxin results in increased expression of and results in increased activity of CYP1A1 protein] (PMID 22037238)
- Harmaline inhibits the reaction [Tetrachlorodibenzodioxin results in increased expression of CYP1A1 mRNA] (PMID 22037238)
- Harmaline inhibits the reaction [IL1B protein results in increased activity of [RELA protein binds to NFKB1 protein]] (PMID 12065299)
- Harmaline inhibits the reaction [lipopolysaccharide, E coli O55-B5 affects the localization of and results in increased activity of NFKB1 protein] (PMID 12107048)
- Harmaline inhibits the reaction [lipopolysaccharide, E coli O55-B5 affects the localization of and results in increased activity of RELA protein] (PMID 12107048)
